Organism: Homo sapiens

Steps in order:

Step 1. sulfate + ATP + H+ → adenosine 5'-phosphosulfate + diphosphate
ATP + H+ + sulfate => diphosphate + adenosine 5'-phosphosulfate
Takes place in: cytosol
Catalysed by: SAT (PAPSS2) | SAT (PAPSS1) (EC 2.7.7.4)
Where:
  adenosine 5'-phosphosulfate = 5'-adenylyl sulfate
Leads to: step 2

Step 2. adenosine 5'-phosphosulfate + ATP → phosphoadenosine-5'-phosphosulfate + ADP + H+
Bifunctional polypeptide; has ATP sulfurylase and adenosine 5'-phosphosulfate kinase activites, required for the synthesis of sulfonate donor 3'-phosphoadenosine 5'-phosphosulfate. Summary: Three-prime-phosphoadenosine 5-prime-phosphosulfate (PAPS) is the sulfate donor cosubstrate for all sulfotransferase (SULT) enzymes (Xu et al., 2000 [PubMed 10679223]). SULTs catalyze the sulfate conjugation of many endogenous and exogenous compounds, including drugs and other xenobiotics. In humans, PAPS is synthesized from adenosine 5-prime triphosphate (ATP) and inorganic sulfate by 2 isoforms, PAPSS1 and PAPSS2 (MIM 603005).[supplied by OMIM] (PMID 11125071)
Bifunctional polypeptide; has ATP sulfurylase and adenosine 5'-phosphosulfate kinase activites, required for the synthesis of sulfonate donor 3'-phosphoadenosine 5'-phosphosulfate (PMID 11125071)
ATP + adenosine 5'-phosphosulfate => phosphoadenosine-5'-phosphosulfate + ADP + H+
Takes place in: cytosol
Catalysed by: SAT (PAPSS1) | SAT (PAPSS2) (EC 2.7.1.25)
References, PMID: 10679223, 9671738, 9576487, 9648242, 9771708, 9668121, 11931637, 10559207, 11931653

Members (2): PAPSS1, PAPSS2

Name of the pathway: sulfate activation for sulfonation
HumanCyc (Pathway Commons 12) PWY-5340

General Background The sulfonation of biological compounds (sulfoconjugation) is a fundamental metabolic process, in which a sulfate group is added to an oxygen moiety to form a sulfate ester bond. The sulfonation of biomolecules occurs widely and results in a dramatic change in the physicochemical property of the sulfonated compounds. Sulfonated macromolecules such as glycosaminoglycans, heparin or glucosinolates are involved in many important processes, such as cell adhesion, hemostasis, the viscoelastic properties of connective tissue, and plant defense mechanisms. The sulfonation of tyrosine residues has been established as a post-translational modification for many secretory and membrane proteins (see hs10030-monomer) and sulfated versions of lipids such as sphingolipids and galactoglycerolipids are found in the brain, peripheral nerves, and reproductive tissues of mammals. In addition, sulfoconjugation is important in the biotransformation of many low molecular weight compounds such as neurotransmitters and hormones, including catecholamines, iodothyronines, and steroids, and in the production of plant secondary metabolites, such as glucosinolates. Another role for sulfonation is the detoxification and removal of drugs and xenobiotics compounds (PMID 9668121). About This Pathway In the course of sulfonation, inorganic sulfate must be activated prior to being transferred to an acceptor molecule (PMID 13851709). In many organisms, including plants and mammals, phosphoadenosine-5'-phosphosulfate (PAPS) is used as the universal sulfonate donor for all sulfotransferase reactions (PMID 13575436, 6107250). The activation of inorganic sulfate to form PAPS is achieved by the concerted action of two enzymes. The first step is catalyzed by cplx0-7428 (also known as ATP-sulfurylase) and involves the reaction of inorganic sulfate with ATP to form aps (APS) and inorganic pyrophosphate (PPi). This enzyme has an unfavorable equilibrium (Keq ~ 10-7 M) in the direction of APS formation, and it has been postulated that the reaction is driven by the hydrolysis of PPi by a ubiquitous inorganic pyrophosphatase (PMID 2821345). In tax-83333 it was found that the enzyme couples the formation of APS to hydrolysis of GTP (PMID 8117661). The second step is catalyzed by cplx0-7428 and involves the reaction of APS with ATP to form PAPS and ADP. In mammals, all of the APS is converted to PAPS and used for sulfonation. In bacteria, fungi, yeast and plants the two enzymes are found as separate polypeptide chains. In mammals the enzymes are physically linked on a single bifunctional protein (PMID 8180221). For an extensive list of sulfonation reactions using phosphoadenosine-5'-phosphosulfate, please look at that compound's page.